One subsystem of OptFlux repository model Arabidopsis_core_model, a genome-scale metabolic model of Arabidopsis thaliana: 6 reactions and 13 genes.

1. Ser O-acetyltransferase, EC 2.3.1.30
   Acetyl-Coenzyme A + Serine => Coenzyme A + O-Acetyl-L-serine  (cytosol)
   Genes: 6*(SERAT2;1 [AT1G55920] or ATSERAT3;1 [AT2G17640] or SERAT2;2 [AT3G13110] or SERAT3;2 [AT4G35640] or SERAT1;1 [AT5G56760])

2. Cys synthase, EC 2.5.1.47
   O-Acetyl-L-serine + Hydrogen sulfide => H+, proton + Cysteine + Acetate  (cytosol)
   Genes: 2*(OASA1 [AT4G14880] or OASA2 [AT3G22460])

3. Ser O-acetyltransferase, EC 2.3.1.30
   Acetyl-Coenzyme A + Serine => Coenzyme A + O-Acetyl-L-serine  (chloroplast)
   Genes: 6*(SERAT2;1 [AT1G55920] or SERAT2;2 [AT3G13110])

4. Cys synthase, EC 2.5.1.47
   Hydrogen sulfide + O-Acetyl-L-serine => H+, proton + Acetate + Cysteine  (chloroplast)
   Genes: 2*(CYSC1 [AT3G61440] or CS26 [AT3G03630] or OASA1 [AT4G14880] or OASB [AT2G43750])

5. Ser O-acetyltransferase, EC 2.3.1.30
   Acetyl-Coenzyme A + Serine => Coenzyme A + O-Acetyl-L-serine  (mitochondrion)
   Genes: 6*(SERAT2;1 [AT1G55920] or SERAT2;2 [AT3G13110])

6. Cys synthase, EC 2.5.1.47
   O-Acetyl-L-serine + Hydrogen sulfide => H+, proton + Cysteine + Acetate  (mitochondrion)
   Genes: 2*(CYSC1 [AT3G61440] or CS26 [AT3G03630] or OASB [AT2G43750] or CYSD2 [AT5G28020])

Subsystem: cysteine synthesis